Phosphatidylethanolamine biosynthesis in Shigella dysenteriae serotype 1 (strain Sd197)

Class: Phospholipid metabolism

Sub-pathway: phosphatidylethanolamine from CDP-diacylglycerol
Step 2 of 2: Phosphatidylserine decarboxylase proenzyme, gene psd (SDY_4432), UniProt Q328E0, EC 4.1.1.65
  a 1,2-diacyl-sn-glycero-3-phospho-L-serine + H(+) = a 1,2-diacyl-sn-glycero-3-phosphoethanolamine + CO2 [RHEA:20828]
  Cofactors: pyruvate
  Location: Cell membrane; Peripheral membrane protein
  Function: Catalyzes the formation of phosphatidylethanolamine (PtdEtn) from phosphatidylserine (PtdSer).
  Evidence for the pathway: by sequence model
